One subsystem of Published model iRS1597, a genome-scale metabolic model of Arabidopsis thaliana: 12 reactions and 81 genes.
The model file names no subsystems; reactions are grouped by the subsystem or pathway that their identifiers have in BiGG, VMH, KEGG or MetaCyc, so a group may be only a fragment of its pathway.

- H2O + H+ + D-Glucuronate → Oxygen + myo-Inositol in the cytoplasm. myo-Inositol:oxygen oxidoreductase, encoded by MIOX1 or MIOX2 or MIOX4 or MIOX5.
- NADH + 3 H+ + D-Glucarate ⇌ 2 H2O + NAD+ + D-Glucuronolactone in the cytoplasm. D-Glucuronolactone:NAD+ oxidoreductase, encoded by ALDH7B4.
- GDP-L-galactose ⇌ GDP-L-gulose in the cytoplasm. R07673_c, encoded by GME.
- GDP-L-gulose ⇌ GDP-mannose in the cytoplasm. R07672_c, encoded by GME.
- H2O + L-Ascorbate 6-phosphate ⇌ 3-Dehydro-L-gulonate 6-phosphate in the cytoplasm. L-ascorbate 6-phosphate lactonase, encoded by PER1.
- Orthophosphate + GDP-L-galactose → GDP + H+ + L-Galactose 1-phosphate in the cytoplasm. R07678_c, encoded by VTC2.
- Ascorbate + 3 H+ + Ferrocytochrome c → Ferricytochrome c + L-Galactono-1,4-lactone in the cytoplasm. L-Galactono-1,4-lactone:ferricytochrome-c oxidoreductase, encoded by GLDH.
- NADH + H+ + L-Galactono-1,4-lactone → NAD+ + L-Galactose in the cytoplasm. R07675_c, encoded by AT4G33670.
- Orthophosphate + L-Galactose → H2O + L-Galactose 1-phosphate in the cytoplasm. R07674_c, encoded by VTC4.
- Ascorbate ⇌ H+ + Monodehydroascorbate in the cytoplasm. ascorbate:acceptor oxidoreductase, encoded by (CYP78A8 or CYP86A4 or CYP77B1 or CYP71A18 or CYP71B28 or CYP71B29 or CYP78A5 or CYP71A12 or CYP90D1 or CYP71B16 or CYP71B17 or CYP71B19 or CYP71B21 or CYP71B22 or CYP71B23 or CYP71B3 or CYP71B24 or CYP71B25 or CYP71B4 or CYP71B26 or CYP71B34 or CYP71B35 or CYP71B36 or PAD3 or BR6OX2 or CYP71B38 or CYP76G1 or CYP71B5 or CYP71B30P or CYP71B31 or CYP94D2 or CYP71A19 or CYP71A20 or CYP705A2 or CYP705A3 or CYP82C4 or CYP81H1 or CYP81D5 or CYP81D4 or CYP81D3 or CYP81D2 or CYP81D8 or CYP81F3 or CYP81F4 or CYP91A2 or CYP77A9 or CYP77A4 or CPD or CYP78A7 or CYP86B1 or CYP71A15 or CYP71A14 or CYP71B11 or CYP71B12 or CYP71B13 or CYP71B14 or CYP81D1 or BR6OX1 or CYP71A16 or CYP96A4 or CYP81F2 or CYP71B10 or CYP86A1) or LYC or BT2 or DES-1-LIKE or FAH1 or ROT3 or CYP84A4 or BR6OX1 or LUT2.
- NADH [peroxisome] + H+ [peroxisome] + 2 Monodehydroascorbate [cytoplasm] ⇌ NAD+ [peroxisome] + 2 Ascorbate [cytoplasm]. #N/A, no gene assigned.
- H2O2 [peroxisome] + Ascorbate [cytoplasm] → 2 H2O [peroxisome] + Dehydroascorbate [cytoplasm]. #N/A, no gene assigned.

Subsystem: Ascorbate and aldarate metabolism